Pathway figure: Potential Roles of Dietary Anthocyanins in Inhibiting Vascular Endothelial Cell Senescence and Preventing Cardiovascular Diseases
Paper: The Potential Roles of Dietary Anthocyanins in Inhibiting Vascular Endothelial Cell Senescence and Preventing Cardiovascular Diseases. Yonghui Dong, et al. Nutrients. 2022 Jul;14(14):2836. PMC9316990, F3
Candidate Homo sapiens genes, from OCR of the figure and alias matching: ATR, ATM, MDC1

Caption: The molecular pathways involved in senescence cell cycle arrest. DNA damage activates a signaling cascade, defined as DNA damage response, which is characterized by phosphorylation of histone H2AX, 53BP1 and MDC1, ATM and ATR, and downstream kinases CHK2 and CHK1. The signal finally concentrates on the activation of p53, which induces p21, thereby causing cell cycle arrest. In the process of DNA replication, telomeres shorten to the limit, leading to DNA double strand breaks, triggering DDR, causing cell cycle arrest. The excessive production of reactive oxygen species (ROS) will also challenge the integrity and stability of DNA, or directly regulate the p53/p21 signaling pathway as a signal molecule, affect the cell cycle, and accelerate cell aging. Anthocyanins have a significant antioxidant capacity that can effectively remove ROS, repair damaged cells, and relieve cell cycle arrest. Abbreviations: ROS, reactive oxygen species; γH2AX, phosphorylated histone H2AX; ATM, ataxia–telangiectasia mutated; ATR, ATM and Rad3-related homologue; DDR, DNA damage response; MAPK, mitogen-activated protein kinase.
